MYT1
Organism: Homo sapiens
Modification: phosphorylation
Protein name: Myelin transcription factor 1

Substrates and sites (the sources may list a subunit or partner of the modifying enzyme):
1. CDK1: Thr14 [HPRD, KEA, PhosphoSite, REACH, RLIMS-P, Sparser, phosphoELM; PMID 18452278, 18669648, 18691976, 19413330, 19415658, 19651622, 19901323, 20068230, 20068231, 9001210, 9268380, 12912980, 16083285, 10209160, 11202906, 11730318, 11807090, 14972559, 15843380, 17110335, 17419986, 17718912, 18378775, 20362450, 20419782, 20530684, 20798132, 22621333, 22836368, 23301080, 23410205, 23494566, 23727417, 24136233, 24143279, 24536047, 24630986, 24651440, 24906315, 24910099, 25301733, 25435947, 25609063, 25733813, 26658951, 27170181, 27669826, 28264028, 28723571, 29071385, 29337271, 30449668, 30482772, 30871385, 32440210, 32548115, 33357450, 33363163, 33796458, 33805672, 9552418]